# ALDH3B1
Type: protein
Organism: Homo sapiens
Identifier: P43353
Protein name: Aldehyde dehydrogenase family 3 member B1

Curated causal relations that act on it:
- FBXL12 (F-box/LRR-repeat protein 12) destabilizes ALDH3B1 by binding.
  Evidence (PMID 26124079; Mus musculus, placenta): We now show that SCFFBXL12 is an authentic E3 for the ALDH3 family of enzymes. We now show that the ubiquitin-dependent degradation of ALDH3 mediated by FBXL12 (F box and leucine-rich repeat protein 12) is essential for execution of the differentiation program of trophoblast stem cells (TSCs). FBXL12 is present only in eutherian mammals, and its expression is largely restricted to the placenta during mouse embryogenesis. FBXL12 was found to interact specifically with members of the ALDH3 family and to mediate their polyubiquitylation. Finally, coimmunoprecipitation analysis revealed that FBXL12 interacted efficiently only with members of the ALDH3 family (ALDH3A1, ALDH3A2, and ALDH3B1), showing little if any association with those of the ALDH1 family (ALDH1A1, ALDH1A2, and ALDH1A3) (Fig. 2H). Collectively, these results suggested that SCFFBXL12 is an authentic E3 specific for ALDH3 family members.
- Cullin 1-RBX1-Skp1 (complex: RBX1, SKP1, CUL1) destabilizes ALDH3B1 by polyubiquitination.
  Evidence (PMID 26124079; Mus musculus, placenta): We now show that SCFFBXL12 is an authentic E3 for the ALDH3 family of enzymes. We now show that the ubiquitin-dependent degradation of ALDH3 mediated by FBXL12 (F box and leucine-rich repeat protein 12) is essential for execution of the differentiation program of trophoblast stem cells (TSCs). FBXL12 is present only in eutherian mammals, and its expression is largely restricted to the placenta during mouse embryogenesis. FBXL12 was found to interact specifically with members of the ALDH3 family and to mediate their polyubiquitylation. Finally, coimmunoprecipitation analysis revealed that FBXL12 interacted efficiently only with members of the ALDH3 family (ALDH3A1, ALDH3A2, and ALDH3B1), showing little if any association with those of the ALDH1 family (ALDH1A1, ALDH1A2, and ALDH1A3) (Fig. 2H). Collectively, these results suggested that SCFFBXL12 is an authentic E3 specific for ALDH3 family members.